TOB1: innate immunity interactions
Curated in InnateDB. Organism: Homo sapiens.

- APP interacts with TOB1 (physical association). protein array, PMID 21832049
- TOB1 interacts with ELAVL1 (physical association; TOB1 rna). anti bait coimmunoprecipitation, epithelial cell, cervical cancer cell line, PMID 19322201